Organism: Homo sapiens

Complexes listed under this subunit:
PTPN1, [this subunit] [PDB; PDB:8exn, PDB:8eyc]
[this subunit] x2 [PDB; PDB:6nzf, PDB:8s99, PDB:5tkd, PDB:7k7q, PDB:6nzp, PDB:6nze, PDB:8tb6, PDB:8tb5]

Subunit: TYK2